# Diacetylaminoazotoluene
KEGG compound C17380
Also called: Pellidole; Periphermine

Properties:
* Formula: C18H19N3O2
* Exact mass: 309.1477
* Mol weight: 309.3624

Classification:
* Risk category of Japanese OTC drugs > Second-class OTC drugs > Inorganic and organic chemicals > Periphermine

Cross-references:
* CAS: 83-63-6
* PubChem: 96023733
* ChEBI: 81046
* NIKKAJI: J161.434G
